Ctnnbip1 (MGI:MGI:1915756)
GO-CAM causal activity model. Organism: Mus musculus.

Annotated activities:
- Ctnnbip1 has beta-catenin binding [physical interaction: PMID 12408824]
- Ctnnbip1 has beta-catenin binding; input Ctnnb1 [physical interaction: PMID 12874278]
- Ctnnbip1 acts causally upstream of or within branching involved in ureteric bud morphogenesis [mutant phenotype: PMID 17803964]
- Ctnnbip1 acts causally upstream of or within anterior/posterior pattern specification (occurs in future brain) [mutant phenotype: PMID 15148409]
- Ctnnbip1 acts causally upstream of or within negative regulation of transcription by RNA polymerase II [direct assay: PMID 16678101]
- Ctnnbip1 acts causally upstream of or within negative regulation of Wnt signaling pathway [physical interaction: PMID 10898789]
- Ctnnbip1 has protein binding; input Ctnnb1 [physical interaction: PMID 10898789]
Other statements:
- Ctnnbip1 (located in cytoplasm) [author statement supported by traceable reference: PMID 10898789]
- Ctnnbip1 (located in nucleus) [author statement supported by traceable reference: PMID 10898789]